Disease: Prieto syndrome
KEGG disease H02765
Category: Congenital malformation

Prieto syndrome (PRS) is a rare X-linked intellectual disability with variable epilepsy and structural brain abnormalities. It has been reported that mutations in WNK3 cause this syndrome. WNK3 is a chloride and cell volume-sensitive kinase, implicated in the development and function of the brain via its regulation of the cation-chloride cotransporters.

Genes
  WNK3 (WNK lysine deficient protein kinase 3)

Classification
  Human diseases in ICD-11 classification > 20 Developmental anomalies > LD90  Conditions with disorders of intellectual development as a relevant clinical feature

Cross-references
  ICD-11: LD90.Y
  MeSH: C535274
  OMIM: 309610

References
  Kury S et al. Rare pathogenic variants in WNK3 cause X-linked intellectual disability. Genet Med 24:1941-1951 (2022) doi:10.1016/j.gim.2022.05.009
  Watty A et al. Gene localization in a family with X-linked syndromal mental retardation (Prieto syndrome). Am J Med Genet 38:234-9 (1991) PMID:1673297
